MNXR109047: 2,5-diaminohexanoate:NAD+ oxidoreductase (deaminating)

Reaction: NADH + 2 H(+) + 2-amino-5-oxohexanoate + NH4(+) = (2R,5S)-2,5-diaminohexanoate + NAD(+) + H2O
Mass and charge balanced.
Compounds:
- NADH (MNXM10; chebi:57945), C21H27N7O14P2, charge -2, SMILES NC(=O)C1=CN([C@@H]2O[C@H](COP(=O)([O-])OP(=O)([O-])OC[C@H]3O[C@@H](N4C=NC5=C4N=CN=C5N)[C@H](O)[C@@H]3O)[C@@H](O)[C@H]2O)C=CC1
- H(+) (MNXM1; mnx:PROTON), H, charge 1, SMILES [H+]
- 2-amino-5-oxohexanoate (MNXM5457; chebi:1010), C6H10NO3, charge -1, SMILES CC(=O)CCC(N)C(=O)[O-]
- NH4(+) (MNXM729302; chebi:28938), H4N, charge 1, SMILES [H][N+]([H])([H])[H]
- (2R,5S)-2,5-diaminohexanoate (MNXM2465; chebi:137487), C6H15N2O2, charge 1, SMILES C[C@H]([NH3+])CC[C@@H]([NH3+])C(=O)[O-]
- NAD(+) (MNXM8; chebi:57540), C21H26N7O14P2, charge -1, SMILES NC(=O)C1=CC=C[N+]([C@@H]2O[C@H](COP(=O)([O-])OP(=O)([O-])OC[C@H]3O[C@@H](N4C=NC5=C4N=CN=C5N)[C@H](O)[C@@H]3O)[C@@H](O)[C@H]2O)=C1
- H2O (WATER; mnx:WATER), H2O, charge 0, SMILES [H]O[H]
EC numbers: 1.4.1.12 (2,4-diaminopentanoate dehydrogenase)

The same reaction in each source database:
- KEGG R04687 (2,5-diaminohexanoate:NAD+ oxidoreductase (deaminating)): (2R,5S)-2,5-Diaminohexanoate + H2O + NAD+ <=> 2-Amino-5-oxohexanoate + Ammonia + NADH + H+
- ModelSEED rxn03204 (2,5-Diaminohexanoate:NAD+ oxidoreductase (deaminating); R04687): H2O + NAD + 2,5-Diaminohexanoate = NADH + NH3 + H+ + 2-Amino-5-oxohexanoate
